# N-ethylmaleimide reductase, FMN-linked (EC:1.-.-.-) (nemA, b1650, UniProt P77258)

Organism: Escherichia coli K-12 MG1655
EC: 1.3.1.-

## Reactions
Trinitrotoluene + 2 NADPH + 2 Hydrogen ion <=> 4-Hydroxylamino-2,6-dinitrotoluene + 2 NADP + Water
Trinitrotoluene + 2 NADH + 2 Hydrogen ion <=> 4-Hydroxylamino-2,6-dinitrotoluene + 2 NAD + Water
Trinitrotoluene + 2 NADH + 2 Hydrogen ion <=> 2-Hydroxylamino-4,6-dinitrotoluene + 2 NAD + Water

## Pathways
Trinitrotoluene degradation (ec00633)

## Metabolites
Hydrogen ion; N-Ethylsuccinimide; NAD; NADH; NADP; NADPH; Water